Cited1 (Cbp/p300-interacting transactivator with Glu/Asp-rich carboxy-terminal domain 1)
Mus musculus, PhosphoSitePlus regulatory sites

Protein type: Nuclear receptor co-regulator
UniProt: P97769

Modified sites with a known effect (9):
- S63 phosphorylation: KANGVPTsSSGSTSP | domain CITED | function: intracellular localization | process: cell differentiation, induced | note: S63/64/65/67/69/73/79/80/84A mutation in CITED1 inhibits its translocation into the nucleus and osteoblasts differentiation | PMID 23529225
- S64 phosphorylation: ANGVPTSsSGSTSPI | domain CITED | function: intracellular localization | process: cell differentiation, induced | note: S63/64/65/67/69/73/79/80/84A mutation in CITED1 inhibits its translocation into the nucleus and osteoblasts differentiation | PMID 23529225
- S65 phosphorylation: NGVPTSSsGSTSPIG | domain CITED | function: intracellular localization | process: cell differentiation, induced | note: S63/64/65/67/69/73/79/80/84A mutation in CITED1 inhibits its translocation into the nucleus and osteoblasts differentiation | PMID 23529225
- S67 phosphorylation: VPTSSSGsTSPIGSP | domain CITED | function: intracellular localization | process: cell differentiation, induced | note: S63/64/65/67/69/73/79/80/84A mutation in CITED1 inhibits its translocation into the nucleus and osteoblasts differentiation | PMID 23529225
- S69 phosphorylation: TSSSGSTsPIGSPTA | domain CITED | function: intracellular localization | process: cell differentiation, induced | note: S63/64/65/67/69/73/79/80/84A mutation in CITED1 inhibits its translocation into the nucleus and osteoblasts differentiation | PMID 23529225
- S73 phosphorylation: GSTSPIGsPTATPSS | domain CITED | function: intracellular localization | process: cell differentiation, induced | note: S63/64/65/67/69/73/79/80/84A mutation in CITED1 inhibits its translocation into the nucleus and osteoblasts differentiation | PMID 23529225
- S79 phosphorylation: GSPTATPsSKPPSFN | domain CITED | function: intracellular localization | process: cell differentiation, altered; cell differentiation, induced; transcription, altered | note: nuclear translocation ALP2, RUNX2 and Osteocalcin gene expression altered; S63/64/65/67/69/73/79/80/84A mutation in CITED1 inhibits its translocation into the nucleus and osteoblasts differentiation | PMID 23529225; 25049079
- S80 phosphorylation: SPTATPSsKPPSFNL | domain CITED | function: intracellular localization | process: cell differentiation, induced | note: S63/64/65/67/69/73/79/80/84A mutation in CITED1 inhibits its translocation into the nucleus and osteoblasts differentiation | PMID 23529225
- S84 phosphorylation: TPSSKPPsFNLHPTP | domain CITED | function: intracellular localization | process: cell differentiation, induced | note: S63/64/65/67/69/73/79/80/84A mutation in CITED1 inhibits its translocation into the nucleus and osteoblasts differentiation | PMID 23529225
